MNXR104964: Thiosulfate transport via ABC system

Reaction: thiosulfate [side 1] + H(+) [side 1] + ADP [side 1] + phosphate [side 1] = thiosulfate [side 2] + ATP [side 1] + H2O [side 1]
Mass and charge balanced. Transport between compartments.
Compounds:
- thiosulfate (MNXM1094289; chebi:33542), HO3S2, charge -1, SMILES [H]SS(=O)(=O)[O-]
- H(+) (MNXM1; mnx:PROTON), H, charge 1, SMILES [H+]
- ADP (MNXM40333; chebi:456216), C10H12N5O10P2, charge -3, SMILES NC1=NC=NC2=C1N=CN2[C@@H]1O[C@H](COP(=O)([O-])OP(=O)([O-])[O-])[C@@H](O)[C@H]1O
- phosphate (MNXM9; chebi:43474), HO4P, charge -2, SMILES [H]OP(=O)([O-])[O-]
- ATP (MNXM3; chebi:30616), C10H12N5O13P3, charge -4, SMILES NC1=NC=NC2=C1N=CN2[C@@H]1O[C@H](COP(=O)([O-])OP(=O)([O-])OP(=O)([O-])[O-])[C@@H](O)[C@H]1O
- H2O (WATER; mnx:WATER), H2O, charge 0, SMILES [H]O[H]
EC numbers: 3.6.3.25 (Transferred entry: 7.3.2.3); 7.3.2.3 (ABC-type sulfate transporter); 7.3.2.d

The same reaction in each source database:
- BiGG TSULabc (Thiosulfate transport via ABC system): ADP C10H12N5O10P2 [cytosol] + H+ [cytosol] + Phosphate [cytosol] + Thiosulfate [cytosol] = ATP C10H12N5O13P3 [cytosol] + H2O H2O [cytosol] + Thiosulfate [extracellular]
- BiGG TSULabcpp (Thiosulfate transport via ABC system (periplasm)): ADP C10H12N5O10P2 [cytosol] + H+ [cytosol] + Phosphate [cytosol] + Thiosulfate [cytosol] = ATP C10H12N5O13P3 [cytosol] + H2O H2O [cytosol] + Thiosulfate [periplasm]
- MetaCyc ABC-7-RXN: ATP [inside] + thiosulfate [outside] + H2O [inside] => ADP [inside] + phosphate [inside] + thiosulfate [inside] + H+ [inside]
- ModelSEED rxn05176 (thiosulfate transport via ABC system; ABC-7-RXN.cp; TSULabc; Thiosulfate-ABC transport): H2O [inside] + ATP [inside] + H2S2O3 [outside] = ADP [inside] + Phosphate [inside] + H+ [inside] + H2S2O3 [inside]
- ModelSEED rxn09329 (ABC-7-RXN.cp; Thiosulfate-ABC transport; thiosulfate transport via ABC system): H2O [inside] + ATP [inside] + H2S2O3 [outside] = ADP [inside] + Phosphate [inside] + H+ [inside] + H2S2O3 [inside]
- VMH TSULabc: Water [cytosol] + ATP [cytosol] + thiosulfate(2-) [extracellular] => h [cytosol] + ADP [cytosol] + hydrogenphosphate [cytosol] + thiosulfate(2-) [cytosol]
- VMH TSULabcpp: Water [cytosol] + ATP [cytosol] + thiosulfate(2-) [periplasm] => h [cytosol] + ADP [cytosol] + hydrogenphosphate [cytosol] + thiosulfate(2-) [cytosol]
